Target: CLEC16A
Organism: Homo sapiens
Identifier: Q2KHT3
Protein name: Protein CLEC16A

Regulation collected from pathway and interaction resources:
1. AR (Androgen receptor) regulates transcription of CLEC16A [HTRIdb; PMID 20610535]
2. FOXP3 (Forkhead box protein P3) regulates transcription of CLEC16A [HTRIdb; PMID 20554955]
3. STAT6 (Signal transducer and activator of transcription 6) regulates transcription of CLEC16A [PAZAR; PMID 21828071]

Intercellular roles and location: intracellular